Microtubule-associated serine/threonine-protein kinase 1 (gene MAST1, UniProt Q9Y2H9, HMDBP01130, locus 19p13.2); also called Syntrophin-associated serine/threonine-protein kinase

Organism: Homo sapiens
EC: 2.7.11.1
Location: Cell membrane; Cytoplasm; Peripheral membrane protein; Cytoplasmic side; cytoskeleton
General function: Involved in protein serine/threonine kinase activity
Specific function: Appears to link the dystrophin/utrophin network with microtubule filaments via the syntrophins. Phosphorylation of DMD or UTRN may modulate their affinities for associated proteins
Domains: PDZ (PF00595), Pkinase (PF00069), DUF1908 (PF08926)

Associated metabolites
Magnesium; Adenosine triphosphate; ADP

Gene Ontology
Function: ion binding; cation binding; metal ion binding; binding; catalytic activity; transferase activity; transferase activity, transferring phosphorus-containing groups; kinase activity; nucleoside binding; purine nucleoside binding; adenyl nucleotide binding; adenyl ribonucleotide binding; atp binding; magnesium ion binding; protein binding; protein kinase activity; protein serine/threonine kinase activity
Process: metabolic process; cellular metabolic process; phosphorus metabolic process; phosphate metabolic process; phosphorylation; protein amino acid phosphorylation

References
PMID 15489334, PMID 17081983, PMID 15057824, PMID 17344846, PMID 10231032